# RUMGNA_00694 (3beta-hydroxysteroid dehydrogenase, A7AZH2), Ruminococcus gnavus ATCC 29149

Lipid metabolism enzyme curated in SwissLipids (SLP:000001344). Curated reactions: 5.

- H+ + 12alpha-hydroxy-3-oxo-5beta-cholan-24-oate + NADH => isodeoxycholate + NAD+ [RHEA:47493]
- 12alpha-hydroxy-3-oxo-5beta-cholan-24-oate + NADPH + H+ => NADP+ + isodeoxycholate [RHEA:47489]
- H+ + 3-oxo-5beta-cholan-24-oate + NADPH => NADP+ + isolithocholate [RHEA:47521]
- NADPH + 7alpha,12alpha-dihydroxy-3-oxo-5beta-cholan-24-oate + H+ => NADP+ + isocholate [RHEA:47529]
- 7alpha-hydroxy-3-oxo-5beta-cholan-24-oate + NADPH + H+ => NADP+ + isochenodeoxycholate [RHEA:47537]